Pathway figure: All currently known proteins required for germling communication and fusion in N
Paper: Communicate and Fuse: How Filamentous Fungi Establish and Maintain an Interconnected Mycelial Network. Monika S. Fischer, et al. Front Microbiol. 2019;10:619. PMC6455062, F3
Possible Homo sapiens genes, matched automatically to the figure's text: NOX1, CDC42, PRM1

Caption: All currently known proteins required for germling communication and fusion in N. crassa. Proteins are color-coded by function. Red proteins are components of the NOX complex that produces superoxide by reducing NADPH and oxidizing molecular oxygen. Purple proteins make up two different MAPK pathways; the Cell Wall Integrity/MAK-1 pathway, or the MAK-2 signal response pathway. Yellow proteins are involved in actin dynamics, vesicle trafficking, endocytosis/exocytosis, or secretion. Green proteins are involved in long-distance non-self recognition. Blue proteins compose the STRIPAK complex. Pink proteins are transcription factors. Brown proteins are involved in membrane fusion. Orange proteins are uncharacterized or have an unknown function. Gray proteins are associated and relevant, but are dispensable for communication or fusion. Proteins with a cyan-P are phosphorylated as part of a MAPK cascade, and proteins with a yellow-P with a green outline are phosphorylated in a MAK-2-dependent manner.
